Organism: Homo sapiens

Regulation collected from pathway and interaction resources:
1. ULK1 (Serine/threonine-protein kinase ULK1) acts on [this gene product] [HINT, InnateDB, KEGG, Lit-BM-17, PhosphoSite; PMID 19597335, 25686248, 33961781, 35271311, 19287211, 23392225]
2. Phosphorylation at Ser11 by ULK1 [PhosphoSite]
3. Phosphorylation at Ser203 by ULK1 [PhosphoSite]
4. Binding partners, no direction known: ATG4B [SPIKE; PMID 20562859]; CDC37 [SPIKE; PMID 20562859]; GABARAP [HINT, Lit-BM-17; PMID 20562859, 24100292]; HSBP1 [HINT, SPIKE; PMID 33961781, 35271311, 20562859]; MAP1LC3C [HINT, IntAct; PMID 20562859, 24290141]; PRKDC [SPIKE; PMID 20562859]; RPA1 [SPIKE; PMID 20562859]; RPA2 [SPIKE; PMID 20562859]; TBK1 [SPIKE; PMID 20562859]; ULK2 [HINT, SPIKE; PMID 20562859, 33961781, 35271311]

Intercellular roles and location: intracellular

Target: ATG101
Identifier: Q9BSB4
Protein name: Autophagy-related protein 101